A compound

## Properties
* Formula: C10H8N4O4
* Exact mass: 248.0546
* Mol weight: 248.19

## Reactions
* 2 3-Amino-1,5-dihydropyridine-2,6-dione + Oxygen <=> this compound + 2 H2O (R13354, EC 4.3.3.9)
* 2 ATP + 2 L-Glutamine + Oxygen + 2 FMN <=> 2 AMP + 2 Diphosphate + this compound + 2 H2O + 2 Reduced FMN (R13355, EC 4.3.3.9)

This compound is Indigoidine.
KEGG compound C22944
Also called: 3-(5-Amino-2-hydroxy-6-oxo-1H-pyridin-3-yl)-5-iminopyridine-2,6-dione

## Cross-references
* PubChem: 500141075
